Organism: Shewanella sediminis (strain HAW-EB3)

Sub-pathway: CDP-diacylglycerol from sn-glycerol 3-phosphate
Step 1 of 3: Glycerol-3-phosphate acyltransferase, gene plsB (Ssed_0201), UniProt A8FPP1, EC 2.3.1.15
  sn-glycerol 3-phosphate + an acyl-CoA = a 1-acyl-sn-glycero-3-phosphate + CoA [RHEA:15325]
  Location: Cell inner membrane; Peripheral membrane protein; Cytoplasmic side
  Evidence for the pathway: by sequence model

Pathway: CDP-diacylglycerol biosynthesis (phospholipid metabolism) in Shewanella sediminis (strain HAW-EB3).
